Pathway figure: An iron homeostasis regulatory circuit with reciprocal roles in Candida albicans commensalism and pathogenesis
Paper: An iron homeostasis regulatory circuit with reciprocal roles in Candida albicans commensalism and pathogenesis. Changbin Chen, et al. Cell Host Microbe. ;10(2):118-135. PMC3165008, F1
Text mining of the figure suggests these Homo sapiens genes: SIT1, TRA, CFL1, HMX1

Caption: Shown are key factors mediating the three known pathways of high-affinity iron uptake in this organism: reductive iron uptake, siderophore-iron uptake, and hemoglobin-iron uptake. Gene families encode ferric reductases and multicopper oxidases of the reductive pathway, and only a subset are expressed in an iron-dependent fashion. Ccc2 is a copper transporter required for proper assembly and function of Fet3/iron permease complexes. Genes for each depicted protein are directly activated by Sef1, and genes for Ftr1, Sit1, and Rbt5 are directly repressed by Sfu1.
